Reaction: L-PGDS + (Amyloid-beta protein 42)n <-> Enzyme-ligand complex (SABIO-RK)

Homo sapiens: prostaglandin-D synthase (EC 5.3.99.2), PTGDS (P41222), APP (P05067). Source: Lipocalin-type prostaglandin D synthase/beta-trace is a major amyloid beta-chaperone in human cerebrospinal fluid (PMID 17404210).
  (Amyloid-beta protein 42)n + L-PGDS => Enzyme-ligand complex; tissue cerebrospinal fluid